OptFlux repository model iAL1006: Riboflavin metabolism
Organism: an organism that the file does not name
10 reactions and 8 genes.

- D-ribulose 5-phosphate_C5H11O8P => formate_CH2O2 + 2-hydroxy-3-oxobutyl phosphate_C4H9O6P in the cytosol. D-ribulose 5-phosphate formate-lyase (L-3,4-dihydroxybutan-2-one-4-phosphate-forming) (EC 4.1.99.12), encoded by Pc22g02310.
- 5-amino-6-(D-ribitylamino)uracil_C9H16N4O6 + 2-hydroxy-3-oxobutyl phosphate_C4H9O6P => 2 H2O_H2O + phosphate_H3O4P + 6,7-dimethyl-8-(1-D-ribityl)lumazine_C13H18N4O6 in the cytosol. 6,7-dimethyl-8-ribityllumazine synthase (EC 2.5.1.-), encoded by Pc14g01130.
- 2 6,7-dimethyl-8-(1-D-ribityl)lumazine_C13H18N4O6 => 5-amino-6-(D-ribitylamino)uracil_C9H16N4O6 + riboflavin_C17H20N4O6 in the cytosol. 6,7-dimethyl-8-(1-D-ribityl)lumazine:6,7-dimethyl-8-(1-D-ribityl)lumazine 2,3-butanediyltransferase (EC 2.5.1.9), encoded by Pc14g01130.
- ATP_C10H16N5O13P3 + riboflavin_C17H20N4O6 => FMN_C17H21N4O9P + ADP_C10H15N5O10P2 in the cytosol. ATP:riboflavin 5'-phosphotransferase (EC 2.7.1.26), encoded by Pc22g08590.
- H2O_H2O + FMN_C17H21N4O9P => phosphate_H3O4P + riboflavin_C17H20N4O6 in the cytosol. riboflavin-5-phosphate phosphohydrolase (acid optimum) (EC 3.1.3.2), encoded by Pc22g10070.
- FMN_C17H21N4O9P + ATP_C10H16N5O13P3 => FAD_C27H33N9O15P2 + diphosphate_H4O7P2 in the cytosol. ATP:FMN adenylyltransferase (EC 2.7.7.2), encoded by Pc21g20930.
- H2O_H2O + 5-amino-6-(5'-phosphoribitylamino)uracil_C9H17N4O9P => phosphate_H3O4P + 5-amino-6-(D-ribitylamino)uracil_C9H16N4O6 in the cytosol. phosphoric monoester hydrolase (EC 3.1.3.-), no gene assigned.
- H2O_H2O + 2,5-diamino-6-hydroxy-4-(5'-phosphoribosylamino)-pyrimidine_C9H16N5O8P => 5-amino-6-(5-phosphoribosylamino)uracil_C9H15N4O9P + NH3_H3N in the cytosol. 2,5-diamino-6-hydroxy-4-(5-phosphoribosylamino)-pyrimidine 2-aminohydrolase (EC 3.5.4.26), no gene assigned.
- 5-amino-6-(5-phosphoribosylamino)uracil_C9H15N4O9P + NADPH_C21H30N7O17P3 => NADP(+)_C21H28N7O17P3 + 5-amino-6-(5'-phosphoribitylamino)uracil_C9H17N4O9P in the cytosol. 5-amino-6-(5-phosphoribitylamino)uracil:NADP+ 1'-oxidoreductase (EC 1.1.1.193), encoded by Pc12g01420 or Pc13g05670.
- GTP_C10H16N5O14P3 => 2,5-diamino-6-hydroxy-4-(5'-phosphoribosylamino)-pyrimidine_C9H16N5O8P + formate_CH2O2 + diphosphate_H4O7P2 in the cytosol. GTP 7,8-8,9-dihydrolase (diphosphate-forming) (EC 3.5.4.25), encoded by Pc13g12000.

Genes: Pc22g10070, Pc21g20930, Pc22g08590, Pc14g01130, Pc22g02310, Pc12g01420, Pc13g05670, Pc13g12000